Reaction: UTP (MNXM1101474) + 4-amino-5-hydroxymethyl-2-methylpyrimidine (MNXM1104899) = UDP (MNXM1102128) + 4-amino-2-methyl-5-(phosphooxymethyl)pyrimidine (MNXM1104391) + H(+) (MNXM1)
Mass and charge balanced.
Compounds:
- UTP (MNXM1101474; chebi:46398), C9H11N2O15P3, charge -4, SMILES O=C1C=CN([C@@H]2O[C@H](COP(=O)([O-])OP(=O)([O-])OP(=O)([O-])[O-])[C@@H](O)[C@H]2O)C(=O)N1
- 4-amino-5-hydroxymethyl-2-methylpyrimidine (MNXM1104899; chebi:16892), C6H9N3O, charge 0, SMILES CC1=NC(N)=C(CO)C=N1
- UDP (MNXM1102128; chebi:58223), C9H11N2O12P2, charge -3, SMILES O=C1C=CN([C@@H]2O[C@H](COP(=O)([O-])OP(=O)([O-])[O-])[C@@H](O)[C@H]2O)C(=O)N1
- 4-amino-2-methyl-5-(phosphooxymethyl)pyrimidine (MNXM1104391; chebi:58354), C6H8N3O4P, charge -2, SMILES CC1=NC(N)=C(COP(=O)([O-])[O-])C=N1
- H(+) (MNXM1; mnx:PROTON), H, charge 1, SMILES [H+]

The same reaction in each source database:
- BiGG: 4-Amino-2-methyl-5-phosphomethylpyrimidine + H+ + UDP C9H11N2O12P2 = 4-Amino-5-hydroxymethyl-2-methylpyrimidine + UTP C9H11N2O15P3
- ModelSEED: UTP + Toxopyrimidine = UDP + H+ + 4-Amino-5-phosphomethyl-2-methylpyrimidine

Names: Hydroxymethylpyrimidine kinase (UTP); hydroxymethylpyrimidine kinase (UTP); HMPK3

Source identifiers: BiGG HMPK3, ModelSEED rxn10622
MetaNetX MNXR189586
